Organism: Homo sapiens
Source: CellChatDB v2

Ligand -> receptor pairs (+ joins subunits):
1. ANGPTL1 -> ITGA1+ITGB1 (secreted signaling; PMID 24478758)
2. ANGPTL2 -> ITGA5+ITGB1 (secreted signaling; PMID 24478758)
3. ANGPTL2 -> TLR4 (secreted signaling; PMID 24478758)
4. ANGPTL2 -> LILRB3 (secreted signaling; PMID 24478758)
5. ANGPTL1 -> LILRB3 (secreted signaling; PMID 24478758)
6. ANGPTL7 -> LILRB3 (secreted signaling; PMID 24478758)
7. ANGPTL4 -> ITGA5+ITGB1 (secreted signaling; PMID 30049845)
8. ANGPTL4 -> ITGAV+ITGB3 (secreted signaling; PMID 30049845)
9. ANGPTL4 -> CDH5 (secreted signaling; PMID 30049845)
10. ANGPTL4 -> CDH11 (secreted signaling; PMID 30049845)
11. ANGPTL4 -> SDC1 (secreted signaling; PMID 29017031)
12. ANGPTL4 -> SDC2 (secreted signaling; PMID 29017031)
13. ANGPTL4 -> SDC3 (secreted signaling; PMID 29017031)
14. ANGPTL4 -> SDC4 (secreted signaling; PMID 29017031)
15. ANGPTL3 -> ITGAV+ITGB3 (secreted signaling; PMID 11877390)

Ligand-side genes: ANGPTL1 (Angiopoietin-related protein 1); ANGPTL2 (Angiopoietin-related protein 2); ANGPTL3 (Angiopoietin-related protein 3); ANGPTL4 (Angiopoietin-related protein 4); ANGPTL7 (Angiopoietin-related protein 7)
Receptor genes: CDH11 (Cadherin-11); CDH5 (Cadherin-5); ITGA1 (Integrin alpha-1); ITGA5 (Integrin alpha-5); ITGAV (Integrin alpha-V); ITGB1 (Integrin beta-1); ITGB3 (Integrin beta-3); LILRB3 (Leukocyte immunoglobulin-like receptor subfamily B member 3); SDC1 (Syndecan-1); SDC2 (Syndecan-2); SDC3 (Syndecan-3); SDC4 (Syndecan-4); TLR4 (Toll-like receptor 4)

Signalling family: ANGPTL signalling